# Calusterone
Organism: Homo sapiens

Receptors in cell-cell communication lists:
- AR (Androgen receptor): listed by MetaLinksDB; metabolite binding; score 800; metabolite inhibition